Organism: Psychrobacter sp. (strain PRwf-1)

Member: D-alanine--D-alanine ligase, gene ddl (PsycPRwf_0526), UniProt A5WCU0, EC 6.3.2.4
  2 D-alanine + ATP = D-alanyl-D-alanine + ADP + phosphate + H(+) [RHEA:11224]
  Cofactors: Mg(2+), Mn(2+)
  Location: Cytoplasm
  Evidence for the pathway: by sequence model
Member: Phospho-N-acetylmuramoyl-pentapeptide-transferase, gene mraY (PsycPRwf_0137), UniProt A5WBQ6, EC 2.7.8.13
  UDP-N-acetyl-alpha-D-muramoyl-L-alanyl-gamma-D-glutamyl-meso-2,6-diaminopimeloyl-D-alanyl-D-alanine + di-trans,octa-cis-undecaprenyl phosphate = di-trans,octa-cis-undecaprenyl diphospho-N-acetyl-alpha-D-muramoyl-L-alanyl-D-glutamyl-meso-2,6-diaminopimeloyl-D-alanyl-D-alanine + UMP [RHEA:28386]
  Cofactors: Mg(2+)
  Location: Cell inner membrane; Multi-pass membrane protein
  Function: Catalyzes the initial step of the lipid cycle reactions in the biosynthesis of the cell wall peptidoglycan: transfers peptidoglycan precursor phospho-MurNAc-pentapeptide from UDP-MurNAc-pentapeptide onto the lipid carrier undecaprenyl phosphate, yielding undecaprenyl-pyrophosphoryl-MurNAc-pentapeptide, known as lipid I.
  Evidence for the pathway: by sequence model
Member: UDP-N-acetylglucosamine 1-carboxyvinyltransferase, gene murA (PsycPRwf_0501), UniProt A5WCR5, EC 2.5.1.7
  phosphoenolpyruvate + UDP-N-acetyl-alpha-D-glucosamine = UDP-N-acetyl-3-O-(1-carboxyvinyl)-alpha-D-glucosamine + phosphate [RHEA:18681]
  Location: Cytoplasm
  Function: Cell wall formation. Adds enolpyruvyl to UDP-N-acetylglucosamine.
  Evidence for the pathway: by sequence model
Member: UDP-N-acetylenolpyruvoylglucosamine reductase, gene murB (PsycPRwf_0774), UniProt A5WDI5, EC 1.3.1.98
  UDP-N-acetyl-alpha-D-muramate + NADP(+) = UDP-N-acetyl-3-O-(1-carboxyvinyl)-alpha-D-glucosamine + NADPH + H(+) [RHEA:12248]
  Cofactors: FAD
  Location: Cytoplasm
  Function: Cell wall formation.
  Evidence for the pathway: by sequence model
Member: UDP-N-acetylmuramate--L-alanine ligase, gene murC (PsycPRwf_0525), UniProt A5WCT9, EC 6.3.2.8
  UDP-N-acetyl-alpha-D-muramate + L-alanine + ATP = UDP-N-acetyl-alpha-D-muramoyl-L-alanine + ADP + phosphate + H(+) [RHEA:23372]
  Location: Cytoplasm
  Function: Cell wall formation.
  Evidence for the pathway: by sequence model

Pathway: peptidoglycan biosynthesis (cell wall biogenesis) in Psychrobacter sp. (strain PRwf-1).
